SBML model, repository sybila/biodivine-boolean-models: source.multivalued

This logical model integrates the documented cross-regulations between key transcription factors and the relevant signalling pathways controlling Th cell differentiation. Using a reduction method and other analysis tools, we could show that this model generate specific stable states corresponding to canonical Th1, Th2, Th17 and Treg subtypes, which coexist with other transient hybrid cell types that co-express combinations of Th1, Th2, Treg and Th17 markers in an environment-dependent fashion. The dynamical analysis of this model thereby provides novel insights into the heterogeneity and plasticity of late Th cell lineages. Furthermore, this model enables in silico investigation of the nature of Th subtypes, as well as of potentially novel differentiation or reprogrammation pathways.


Species
- APC: levels 0-1; fixed. Antigen Presenting Cell. This input node denotes proper presentation of an antigen recognised by the Th TCR.
- IFNB_e: levels 0-1; fixed; hgnc 5434. External source of interferon-beta.
- IFNG_e: levels 0-1; fixed; hgnc 5438. External source of interferon-gamma.
- IL2_e: levels 0-1; fixed; hgnc 6001. External source of interleukine-2.
- IL4_e: levels 0-1; fixed; hgnc 6014. External source of interleukine-4.
- IL6_e: levels 0-1; fixed; hgnc 6018. External source of interleukine-6.
- IL10_e: levels 0-1; fixed; hgnc 5962. External source of interleukine-10.
- IL12_e: levels 0-1; fixed; hgnc 5969; hgnc 5970. External source of interleukine-12.
- IL15_e: levels 0-1; fixed; hgnc 5977. External source of interleukine-15.
- IL21_e: levels 0-1; fixed; hgnc 6005. External source of interleukine-21.
- IL23_e: levels 0-1; fixed; hgnc 15488. External source of interleukine-23.
- IL27_e: levels 0-1; fixed; hgnc 19157. External source of interleukine-27.
- TGFB_e: levels 0-1; fixed; hgnc 11766. External source of Transforming Growth Factor beta.
- CD28: levels 0-1; hgnc 1653. CD28 provides a co-stimulatory signal to the TCR, required for the activation of Th cells.
- IFNBR: levels 0-1; hgnc 5432. Upon ligand binding, the IFN-beta receptor activates STAT1.
- IFNGR: levels 0-1. The IFN-gamma receptor requires the IFNGR1 and IFNGR2 subchains and activates STAT1 upon binding.
- IL2R: levels 0-2. The IL-2 receptor requires the CGC and IL2RB subchains, and activates STAT5 upon binding. The IL2RA subchain is needed for the high affinity response.
- IL4R: levels 0-2. The IL-4 receptor requires the CGC and IL4RA subchains and activates STAT6 and STAT5 upon binding.
- IL6R: levels 0-1. The IL-6 receptor requires the IL6RA and GP130 subchains and activates STAT3 upon binding.
- IL10R: levels 0-1. The IL-10 receptor requires the IL10RA and IL10RB subchains, and activates STAT3 upon binding.
- IL12R: levels 0-1. The IL-12 receptor requires the IL12RB1 (at high level) and IL12RB2 subchains and activates STAT4 upon binding.
- IL15R: levels 0-2. The IL-15 receptor requires the CGC, IL15RA and IL2RB subchains and activates STAT5 upon binding.
- IL21R: levels 0-1; hgnc 6006. The IL-21 receptor requires the GP130 and CGC subchains, and activates STAT3 upon binding.
- IL23R: levels 0-1; hgnc 19100. The IL-23 receptor requires the GP130 and IL12RB1 subchains and activates STAT3 upon binding. According to (Ivanov et al, 2007), STAT3 and RORgt are needed for its expression (most likely for the expression of its subchains).
- IL27R: levels 0-1. The IL-27 receptor requires the IL27RA and GP130 subchains and activates STAT1 and STAT3 upon binding.
- TCR: levels 0-1. T Cell Receptor, activated by antigen presentation.
- TGFBR: levels 0-1. Upon ligand binding, the TGF-beta receptor activates SMAD3.
- IFNGR1: levels 0-1; hgnc 5439. IFNGR1 is a subchain of the IFN-gamma receptor.
- IFNGR2: levels 0-1; hgnc 5440. IFNGR2 is a subchain of the IFN-gamma receptor.
- GP130: levels 0-1; hgnc 6021. Glycoprotein 130 (IL-6 Signal Transducer) forms a complex with binded receptor of the IL-6 familly. It is required for signal transduction of these receptors (IL6R, IL21R, IL23R and IL27R in this model).
- IL6RA: levels 0-1; hgnc 6019. IL-6 receptor alpha is a subchain of the IL-6 receptor.
- IL12RB1: levels 0-2; hgnc 5971. IL-12 receptor beta 1 is a subchain of the IL-12 and IL-23 receptors. According to (Kano et al, 2007), IRF1 promotes higher level of IL12RB1, which is required for IL-12 signalling, but not for IL-23.
- common gamma chain: symbol CGC; levels 0-1. The Common Gamma Chain (IL2RG), is shared by several cytokine receptors (IL2R, IL4R, IL15R and IL21R).
- IL12RB2: levels 0-1; hgnc 5972. IL-12 receptor beta 2 is a subchain of the IL-12 receptor. According to (Szabo et al, 1997), STAT6 blocks the IL12 pathway by inhibiting IL12RB2.
- IL10RB: levels 0-1; hgnc 5965. IL10 receptor beta is a subchain of the IL-10 receptor.
- IL10RA: levels 0-1; hgnc 5964. IL10 receptor alpha is a subchain of the IL-10 receptor.
- IL4RA: levels 0-2; hgnc 6015. IL-4 receptor alpha is a subchain of the IL-4 receptor. IL-2 upregulates IL4RA expression in a STAT5 dependent way and thereby promotes augmented IL-4RA expression and priming for responsiveness to IL4 (LIao et al, 2008).
- IL15RA: levels 0-1; hgnc 5978. IL-15 receptor alpha is a subchain of the IL-15 receptor.
- IL2RB: levels 0-1; hgnc 6009. IL-2 receptor beta is a subchain of the IL-2 and IL-15 receptors.
- IL2RA: levels 0-1; hgnc 6008. IL-2 receptor alpha (CD25) is the high affinity subchain of the IL-2 receptor. According to (Kim et al, 2006), it is activated by NFAT, SMAD3, NFKB and STAT5. It is also activated by FOXP3 in CD4+CD25+ Treg. Its presence enables higher activation of the IL-2 receptor.
- IL27RA: levels 0-1; hgnc 17290. IL-27 receptor alpha is a subchain of the IL-27 receptor.
- IFNG: levels 0-1; hgnc 5438. The gamma interferon is produced by active Th1 cells. Its production requires NFAT (blocked by FOXP3), cell proliferation, and either IL12 (through STAT4) or Tbet (in cooperation with RUNX3). It is inhibited by STAT3.
- IL2: levels 0-1; hgnc 6001. Interleukine 2 is one of the most actively studied cytokines (for a review, see Kim et al, 2006). Its production requires NFAT (blocked by FOXP3) but not proliferation (unlike assumed for other cytokines). According to (Villarino et al, 2007), STAT5 (activated by IL2/4/15) and STAT6 (activated by IL4) cooperate to inhibit IL2 production. RelA has been shown to induce IL-2 expression following transient overexpression (Rao et al, 2003). According to (Hwang et al, 2005), Tbet cooperates with relA (a NFkB subunits to inhibit IL2. Hence, the interaction from NFKB onto IL2 has a context-dependent s
- IL4: levels 0-1; hgnc 6014. IL4 is produced by Th2 cells. Its production requires NFAT (blocked by FOXP3, see Bettelli et al, 2005), proliferation and GATA3. it is inhibited by Tbet (cooperating with RUNX3, see Djuretic et al, 2007) and IRF1 (Elser et al, 2002).
- IL10: levels 0-1; hgnc 5962. Interleukine-10 is activated by GATA3 and STAT3. As for other cytokines, its production requires NFAT and proliferation.
- IL21: levels 0-1; hgnc 6005. Interleukines 21 and 23 are sequentially activated by IL6 through STAT3 (see Zhou et al, 2007). As for other cytokines, their production requires NFAT and proliferation.
- IL23: levels 0-1; hgnc 15488. Interleukines 21 and 23 are sequentially activated by IL6 through STAT3 (see Zhou et al, 2007). As for other cytokines, their production requires NFAT and proliferation.
- TGFB: levels 0-1; hgnc 11766. TGF-beta is believed to be important in regulation of the immune system by Treg cells and apparently block the activation of lymphocytes and some phagocytes. The mechanism leading to its expression in Treg cells is unknown. Here, we assume an activation by FOXP3.
- TBET: levels 0-1; hgnc 11599. T-bet (TBX21) is the main transcription factor of the Th1 lineage. It is activated by STAT1, self-maintained and inhibited by GATA3.
- GATA3: levels 0-1; hgnc 4172. GATA3 is the main transcription factor of the Th2 lineage. It is activated by STAT6, self-maintained and inhibited by Tbet.
- FOXP3: levels 0-1; hgnc 6106. Foxp3 is the main known marker of regulatory T cells. It is activated by NFAT, TGF-beta (through Smad3, see Tone et al, 2008) and STAT5 (see Yao et al, 2007). It is inhibited by STAT1 (binding site observed in Floess et al, 2007), STAT3 (Yao et al, 2007) and RORgt. We asumme that Foxp3 can maintain its own expression (binding sites observed in Floess et al, 2007) in presence of NFAT and STAT5. We also assume that STAT3 and RORgt cooperate to inhibit Foxp3.
- NFAT: levels 0-1; hgnc 7775; hgnc 7776; hgnc 7777; hgnc 7778. The Nuclear Factor of Activated T cells (NFAT) familly of transcription factors encompass 5 members. The nucleus localisation of NFATc1 to NFATc4 depends on the presence of calcineurin (and thus of the TCR activation). This node represents the presence of NFAT (and AP1) in the nucleus.
- STAT1: levels 0-1; hgnc 11362. STAT1 is activated by IL-27, IFN-beta and IFN-gamma receptors.
- STAT3: levels 0-1; hgnc 11364. STAT3 is activated by IL-6, IL-21, IL-23, IL-27 and IL-10 receptors.
- STAT4: levels 0-1; hgnc 11365. STAT4 is activated by IL-12 receptor and inhibited by GATA3. Mendoza et al (2006) proposed it as intermediate in IFN-gamma inhibition by GATA3.
- STAT5: levels 0-2; hgnc 11366; hgnc 11367. STAT5 is activated by IL-4, IL-15 and IL-2 receptors. A high level of IL2R promotes a high level of STAT5, required to activate cell proliferation.
- STAT6: levels 0-1; hgnc 11368. STAT6 is activated by IL-4 receptor.
- SMAD3: levels 0-1; hgnc 6769. SMAD3 is activated by TGF- beta receptor and involved in the activation of IL2RA and FOXP3.
- IRF1: levels 0-1; hgnc 6116. IRF1 is required for the activation of IL12RB1 and for the inhibition of IL4 by STAT1.
- RUNX3: levels 0-1; hgnc 10473. RUNX3 is activated by T-bet, with which it cooperates to activate IFN-gama and inhibit IL-4.
- proliferation: levels 0-1. This component denotes that the cell proliferation has been activated. It is used as a switch required for the expression of most cytokines. It is activated by IL2 through STAT5 (see Moriggl et al, 1999).
- NFKB: levels 0-1. NF-kappa B is inhibited by I-kappa B and Foxp3 (according to Bettelli et al, 2005). The NF-kB family is composed is composed of NF-kB1, NF-kB2, RelA, RelB and c-Rel. c-Rel has been solidly implicated in the regulation of IL-2 transcription by chromatin remodelling accross the IL-2 gene (Rao et al, 2003). Other components such as RelA were shown to induce IL-2 expression following transient overexpression. Hence, the interaction from NFKB onto IL2 has a context-dependent sign.
- IKB: levels 0-1. The NF-kappa B inhibitor I-kappa B is inhibited by the TCR signal.
- RORGT: levels 0-1. RORGT is a key actor in Th17 differentiation. According to (Zhou et al, 2007), RORgt is activated by TGFb + STAT3 (activated by interleukines 6, 21 and 23). Here, we assume that RORgt is self-regulated (as the other master regulators).
- IL17: levels 0-1; hgnc 5981. IL17 cytokines are produced by TGFb+IL6 induced Th17 cells when stimulated by IL23 and (IL18 or IL1b). STAT3 and RORGT activate IL17 cooperatively. The action of RORGT can be blocked by FOXP3 (Zhou et al, 2008). STAT3 and NFkB are required to activate IL17. IL2 inhibits IL17 through STAT5. STAT1, STAT5 and STAT6 can bind on the IL17 promoter. An inhibitory effect for Tbet and IL4 has also been reported. Coexpression of IL17 and IFNg has been observed, indicating that these inhibitions may be overcomed.

Logical rules
- CD28: level 1 if APC = 1; otherwise 0
   inputs: APC (activates)
- IFNBR: level 1 if IFNB_e = 1; otherwise 0
   inputs: IFNB_e (activates)
- IFNGR: level 1 if IFNG_e = 0 and IFNGR1 = 1 and IFNGR2 = 1 and IFNG = 1 or IFNG_e = 1 and IFNGR1 = 1 and IFNGR2 = 1; otherwise 0
   inputs: IFNG_e (activates), IFNGR1 (activates), IFNGR2 (activates), IFNG (activates)
- IL2R: level 1 if IL2_e = 0 and CGC = 1 and IL2RB = 1 and IL2RA = 0 and IL2 = 1 or IL2_e = 1 and CGC = 1 and IL2RB = 1 and IL2RA = 0; level 2 if IL2_e = 0 and CGC = 1 and IL2RB = 1 and IL2RA = 1 and IL2 = 1 or IL2_e = 1 and CGC = 1 and IL2RB = 1 and IL2RA = 1; otherwise 0
   inputs: IL2_e (activates), common gamma chain (activates), IL2RB (activates), IL2RA (activates), IL2 (activates)
- IL4R: level 1 if IL4_e = 0 and CGC = 1 and IL4RA = 1 and IL4 = 1 or IL4_e = 1 and CGC = 1 and IL4RA = 1; level 2 if IL4_e = 0 and CGC = 1 and IL4RA = 2 and IL4 = 1 or IL4_e = 1 and CGC = 1 and IL4RA = 2; otherwise 0
   inputs: IL4_e (activates), common gamma chain (activates), IL4RA (activates), IL4 (activates)
- IL6R: level 1 if IL6_e = 1 and GP130 = 1 and IL6RA = 1; otherwise 0
   inputs: IL6_e (activates), GP130 (activates), IL6RA (activates)
- IL10R: level 1 if IL10_e = 0 and IL10RB = 1 and IL10RA = 1 and IL10 = 1 or IL10_e = 1 and IL10RB = 1 and IL10RA = 1; otherwise 0
   inputs: IL10_e (activates), IL10RB (activates), IL10RA (activates), IL10 (activates)
- IL12R: level 1 if IL12_e = 1 and IL12RB1 = 2 and IL12RB2 = 1; otherwise 0
   inputs: IL12_e (activates), IL12RB1 (activates), IL12RB2 (activates)
- IL15R: level 1 if IL15_e = 1 and CGC = 1 and IL15RA = 1 and IL2RB = 1; otherwise 0
   inputs: IL15_e (activates), common gamma chain (activates), IL15RA (activates), IL2RB (activates)
- IL21R: level 1 if IL21_e = 0 and GP130 = 1 and CGC = 1 and IL21 = 1 or IL21_e = 1 and GP130 = 1 and CGC = 1; otherwise 0
   inputs: IL21_e (activates), GP130 (activates), common gamma chain (activates), IL21 (activates)
- IL23R: level 1 if IL23_e = 0 and GP130 = 1 and IL12RB1 >= 1 and IL23 = 1 and STAT3 = 1 and RORGT = 1 or IL23_e = 1 and GP130 = 1 and IL12RB1 >= 1 and STAT3 = 1 and RORGT = 1; otherwise 0
   inputs: IL23_e (activates), GP130 (activates), IL12RB1 (activates), IL23 (activates), STAT3 (activates), RORGT (activates)
- IL27R: level 1 if IL27_e = 1 and GP130 = 1 and IL27RA = 1; otherwise 0
   inputs: IL27_e (activates), GP130 (activates), IL27RA (activates)
- TCR: level 1 if APC = 1; otherwise 0
   inputs: APC (activates)
- TGFBR: level 1 if TGFB_e = 0 and TGFB = 1 or TGFB_e = 1; otherwise 0
   inputs: TGFB_e (activates), TGFB (activates)
- IFNGR1: otherwise 1
- IFNGR2: otherwise 1
- GP130: otherwise 1
- IL6RA: otherwise 1
- IL12RB1: level 1 if IRF1 = 0; level 2 if IRF1 = 1; otherwise 0
   inputs: IRF1 (activates)
- common gamma chain: otherwise 1
- IL12RB2: level 1 if STAT6 = 0; otherwise 0
   inputs: STAT6 (inhibits)
- IL10RB: otherwise 1
- IL10RA: otherwise 1
- IL4RA: level 1 if STAT5 <= 1; level 2 if STAT5 = 2; otherwise 0
   inputs: STAT5 (activates)
- IL15RA: otherwise 1
- IL2RB: otherwise 1
- IL2RA: level 1 if FOXP3 = 0 and NFAT = 1 and STAT5 = 0 and SMAD3 = 0 and NFKB = 1 or FOXP3 = 0 and NFAT = 1 and STAT5 = 0 and SMAD3 = 1 or FOXP3 = 0 and NFAT = 1 and STAT5 >= 1 or FOXP3 = 1 and NFAT = 1; otherwise 0
   inputs: FOXP3 (activates), NFAT (activates), STAT5 (activates), SMAD3 (activates), NFKB (activates)
- IL27RA: otherwise 1
- IFNG: level 1 if TBET = 0 and FOXP3 = 0 and NFAT = 1 and STAT3 = 0 and STAT4 = 1 and proliferation = 1 or TBET = 1 and FOXP3 = 0 and NFAT = 1 and STAT3 = 0 and STAT4 = 0 and RUNX3 = 1 and proliferation = 1 or TBET = 1 and FOXP3 = 0 and NFAT = 1 and STAT3 = 0 and STAT4 = 1 and proliferation = 1; otherwise 0
   inputs: TBET (activates), FOXP3 (inhibits), NFAT (activates), STAT3 (inhibits), STAT4 (activates), RUNX3 (activates), proliferation (activates)
- IL2: level 1 if TBET = 0 and FOXP3 = 0 and NFAT = 0 and STAT5 = 0 and NFKB = 1 or TBET = 0 and FOXP3 = 0 and NFAT = 0 and STAT5 >= 1 and STAT6 = 0 and NFKB = 1 or TBET = 0 and FOXP3 = 0 and NFAT = 1 and STAT5 = 0 or TBET = 0 and FOXP3 = 0 and NFAT = 1 and STAT5 >= 1 and STAT6 = 0 or TBET = 0 and FOXP3 = 1 and STAT5 = 0 and NFKB = 1 or TBET = 0 and FOXP3 = 1 and STAT5 >= 1 and STAT6 = 0 and NFKB = 1 or TBET = 1 and FOXP3 = 0 and NFAT = 1 and STAT5 = 0 and NFKB = 0 or TBET = 1 and FOXP3 = 0 and NFAT = 1 and STAT5 >= 1 and STAT6 = 0 and NFKB = 0; otherwise 0
   inputs: TBET (inhibits), FOXP3 (inhibits), NFAT (activates), STAT5 (inhibits), STAT6 (inhibits), NFKB (dual effect)
- IL4: level 1 if TBET = 0 and GATA3 = 1 and FOXP3 = 0 and NFAT = 1 and IRF1 = 0 and proliferation = 1 or TBET = 1 and GATA3 = 1 and FOXP3 = 0 and NFAT = 1 and IRF1 = 0 and RUNX3 = 0 and proliferation = 1; otherwise 0
   inputs: TBET (inhibits), GATA3 (activates), FOXP3 (inhibits), NFAT (activates), IRF1 (inhibits), RUNX3 (inhibits), proliferation (activates)
- IL10: level 1 if GATA3 = 0 and NFAT = 1 and STAT3 = 1 and proliferation = 1 or GATA3 = 1 and NFAT = 1 and proliferation = 1; otherwise 0
   inputs: GATA3 (activates), NFAT (activates), STAT3 (activates), proliferation (activates)
- IL21: level 1 if NFAT = 1 and STAT3 = 1 and proliferation = 1; otherwise 0
   inputs: NFAT (activates), STAT3 (activates), proliferation (activates)
- IL23: level 1 if NFAT = 1 and STAT3 = 1 and proliferation = 1; otherwise 0
   inputs: NFAT (activates), STAT3 (activates), proliferation (activates)
- TGFB: level 1 if FOXP3 = 1 and NFAT = 1 and proliferation = 1; otherwise 0
   inputs: FOXP3 (activates), NFAT (activates), proliferation (activates)
- TBET: level 1 if TBET = 0 and GATA3 = 0 and STAT1 = 1 or TBET = 1 and GATA3 = 0; otherwise 0
   inputs: TBET (activates), GATA3 (inhibits), STAT1 (activates)
- GATA3: level 1 if TBET = 0 and GATA3 = 0 and STAT6 = 1 or TBET = 0 and GATA3 = 1; otherwise 0
   inputs: TBET (inhibits), GATA3 (activates), STAT6 (activates)
- FOXP3: level 1 if FOXP3 = 0 and NFAT = 1 and STAT1 = 0 and STAT3 = 0 and STAT5 >= 1 and SMAD3 = 1 or FOXP3 = 0 and NFAT = 1 and STAT1 = 0 and STAT3 = 1 and STAT5 >= 1 and SMAD3 = 1 and RORGT = 0 or FOXP3 = 1 and NFAT = 1 and STAT5 >= 1; otherwise 0
   inputs: FOXP3 (activates), NFAT (activates), STAT1 (inhibits), STAT3 (inhibits), STAT5 (activates), SMAD3 (activates), RORGT (inhibits)
- NFAT: level 1 if CD28 = 1 and TCR = 1; otherwise 0
   inputs: CD28 (activates), TCR (activates)
- STAT1: level 1 if IFNBR = 0 and IFNGR = 0 and IL27R = 1 or IFNBR = 0 and IFNGR = 1 or IFNBR = 1; otherwise 0
   inputs: IFNBR (activates), IFNGR (activates), IL27R (activates)
- STAT3: level 1 if IL6R = 0 and IL10R = 0 and IL21R = 0 and IL23R = 0 and IL27R = 1 or IL6R = 0 and IL10R = 0 and IL21R = 0 and IL23R = 1 or IL6R = 0 and IL10R = 0 and IL21R = 1 or IL6R = 0 and IL10R = 1 or IL6R = 1; otherwise 0
   inputs: IL6R (activates), IL10R (activates), IL21R (activates), IL23R (activates), IL27R (activates)
- STAT4: level 1 if IL12R = 1 and GATA3 = 0; otherwise 0
   inputs: IL12R (activates), GATA3 (inhibits)
- STAT5: level 1 if IL2R = 0 and IL4R = 0 and IL15R >= 1 or IL2R = 0 and IL4R = 1 or IL2R = 1 and IL4R <= 1; level 2 if IL2R = 0 and IL4R = 2 or IL2R = 1 and IL4R = 2 or IL2R = 2; otherwise 0
   inputs: IL2R (activates), IL4R (activates), IL15R (activates)
- STAT6: level 1 if IL4R >= 1; otherwise 0
   inputs: IL4R (activates)
- SMAD3: level 1 if TGFBR = 1; otherwise 0
   inputs: TGFBR (activates)
- IRF1: level 1 if STAT1 = 1; otherwise 0
   inputs: STAT1 (activates)
- RUNX3: level 1 if TBET = 1; otherwise 0
   inputs: TBET (activates)
- proliferation: level 1 if STAT5 <= 1 and proliferation = 1 or STAT5 = 2; otherwise 0
   inputs: STAT5 (activates), proliferation (activates)
- NFKB: level 1 if FOXP3 = 0 and IKB = 0; otherwise 0
   inputs: FOXP3 (inhibits), IKB (inhibits)
- IKB: level 1 if TCR = 0; otherwise 0
   inputs: TCR (inhibits)
- RORGT: level 1 if TGFBR = 0 and STAT3 = 1 and RORGT = 1 or TGFBR = 1 and STAT3 = 0 and RORGT = 1 or TGFBR = 1 and STAT3 = 1; otherwise 0
   inputs: TGFBR (activates), STAT3 (activates), RORGT (activates)
- IL17: level 1 if FOXP3 = 0 and NFAT = 1 and STAT1 = 0 and STAT3 = 1 and STAT5 = 0 and STAT6 = 0 and proliferation = 1 and NFKB = 1 and RORGT = 1; otherwise 0
   inputs: FOXP3 (inhibits), NFAT (activates), STAT1 (inhibits), STAT3 (activates), STAT5 (inhibits), STAT6 (inhibits), proliferation (activates), NFKB (activates), RORGT (activates)